# DUSP6
Type: protein
Organism: Homo sapiens
Identifier: Q16828
Protein name: Dual specificity protein phosphatase 6

Targets:
1. DUSP6 up-regulates FOXO (protein family) by dephosphorylation. PMID 22521266
2. DUSP6 up-regulates FOXO1 by dephosphorylation. PMID 22521266
3. DUSP6 up-regulates the activity of FOXO1 by dephosphorylation at Ser256. PMID 22848439
4. DUSP6 down-regulates ERK1/2 (protein family) by dephosphorylation. PMID 12840032
5. DUSP6 down-regulates Gbeta (protein family) by dephosphorylation. PMID 12840032
6. DUSP6 down-regulates MAPK1 by dephosphorylation. PMID 12840032
7. DUSP6 down-regulates the activity of MAPK1 by dephosphorylation. PMID 20638106
8. DUSP6 down-regulates MAPK3 by dephosphorylation. PMID 12840032
9. DUSP6 down-regulates the activity of MAPK7 by dephosphorylation. PMID 18280112
10. DUSP6 down-regulates the activity of MAPK8 by dephosphorylation. PMID 24861519